MNXR119958: reaction in the MetaNetX namespace

Reaction: 2-[hydroperoxy-(4-glucosyl-hydroxyphenyl)methyl]-6-hydroxy-1-benzofuran-3-one + a reduced two electron carrier = 6-hydroxy-2-[(4-glucosyl-hydroxyphenyl)methyl]-1-benzofuran-3-one + Acceptor + H2O
Not balanced or not checked.
Compounds:
- 2-[hydroperoxy-(4-glucosyl-hydroxyphenyl)methyl]-6-hydroxy-1-benzofuran-3-one (MNXM147369; metacycM:CPD-17478), C21H22O11, charge 0, SMILES O=C1C2=CC=C(O)C=C2OC1C(OO)C1=CC=C(O[C@@H]2O[C@H](CO)[C@@H](O)[C@H](O)[C@H]2O)C=C1
- a reduced two electron carrier (MNXM36; metacycM:Donor-H2), H4*, charge 0, SMILES [H][*]([H])([H])[H]
- 6-hydroxy-2-[(4-glucosyl-hydroxyphenyl)methyl]-1-benzofuran-3-one (MNXM147862; metacycM:CPD-17480), C21H22O10, charge 0, SMILES O=C1C2=CC=C(O)C=C2OC1C(O)C1=CC=C(O[C@@H]2O[C@H](CO)[C@@H](O)[C@H](O)[C@H]2O)C=C1
- Acceptor (MNXM8975; keggC:C00028)
- H2O (WATER; mnx:WATER), H2O, charge 0, SMILES [H]O[H]
EC numbers: 1.11.2; 1.11.2.-

The same reaction in each source database:
- MetaCyc RXN-16233: 2-[hydroperoxy-(4-glucosyl-hydroxyphenyl)methyl]-6-hydroxy-1-benzofuran-3-one + a reduced two electron carrier => 6-hydroxy-2-[(4-glucosyl-hydroxyphenyl)methyl]-1-benzofuran-3-one + H2O + an oxidized electron carrier
- ModelSEED rxn40502: Donor-H2 + 2-[hydroperoxy-(4-glucosyl-hydroxyphenyl)methyl]-6-hydroxy-1-benzofuran-3-one = H2O + Acceptor + 6-hydroxy-2-[(4-glucosyl-hydroxyphenyl)methyl]-1-benzofuran-3-one
